Components and roles of mechanical microenvironment in regulating cytoskeleton
Mechanical tumor microenvironment and transduction: cytoskeleton mediates cancer cell invasion and metastasis. Xingchen Li, et al. Int J Biol Sci. 2020;16(12):2014-2028. PMC7294938, F2

Components and roles of mechanical microenvironment in regulating cytoskeleton. Potential roles of biomechanical and biochemical factors in tumor microenvironment (TME). The TME embeds tumor cells, cancer-associated fibroblasts (CAFs), tumor-associated macrophages (TAMs), and their derivatives. The mechanical environment is mainly composed of extracellular matrix and its components such as proteoglycans (PGs), glycoproteins (GAGs) and collagenous fibers. The increased ECM deposition elevates its stiffness and rigidity. With the increasing rigidity of the ECM, mechanical force applied on tumor cells also increases. Mechanical force activates tumor cell progression directly by exerting pressure on the cell membrane or indirectly by putting force on integrins. The Rho/ROCK pathway is subsequently activated and contributes to the reorganization of F-actin. In addition, TGF-β and other growth factors are stored within the ECM and released in a tension-dependent manner. TGF-β combines with its ligands TβR-I/TβR-II. TGF-β regulates the actin cytoskeleton by promoting EMT, which is characterized by dramatic changes in cytoskeletal structure through the SMAD pathway. TGFβ-SMAD signaling activates the expression of EMT transcription factors, and SMAD complexes cooperate with these transcription factors to increase their transcriptional activities. In another way, TGF-β and hypoxia activate the CAFs which release α-SMA. α-SMA is transduced to the intracellular plasma and accelerates the formation and organization of the cytoskeleton. These biomechanical and biochemical parameters act together and lead to the reorganization of the cytoskeleton and the formation of lamellipodia, which act as the motile force and stimulate tumor cell invasion and metastasis.

Candidate Homo sapiens genes, from OCR of the figure and alias matching: TGFBR1, EOMES, SMAD1, SMAD2, SMAD5, SMAD6, SMAD9, SMAD3, SMAD4, SMAD7, RHOD
